MNXR150935: 3'-phospho-5'-adenylyl sulfate:[chondroitin]-4-O-sulfo-N-acetyl-D-galactosamine 6-O-sulfotransferase

Reaction: adenosine 3',5'-bisphosphate (MNXM1103458) + chondroitin sulfate E (MNXM46609) = 3'-phosphoadenylyl sulfate (MNXM1104555) + Chondroitin 4-sulfate (MNXM736601)
Mass and charge balanced.
Compounds:
- adenosine 3',5'-bisphosphate (MNXM1103458; chebi:58343), C10H11N5O10P2, charge -4, SMILES NC1=NC=NC2=C1N=CN2[C@@H]1O[C@H](COP(=O)([O-])[O-])[C@@H](OP(=O)([O-])[O-])[C@H]1O
- chondroitin sulfate E (MNXM46609; chebi:52562), C14H21NO17S2*2, charge 0, SMILES [*]O[C@@H]1O[C@H](COS(=O)(=O)O)[C@H](OS(=O)(=O)O)[C@H](O[C@@H]2O[C@H](C(=O)O)[C@@H]([*])[C@H](O)[C@H]2O)[C@H]1NC(C)=O
- 3'-phosphoadenylyl sulfate (MNXM1104555; chebi:58339), C10H11N5O13P2S, charge -4, SMILES NC1=NC=NC2=C1N=CN2[C@@H]1O[C@H](COP(=O)([O-])OS(=O)(=O)[O-])[C@@H](OP(=O)([O-])[O-])[C@H]1O
- Chondroitin 4-sulfate (MNXM736601; keggC:C00634), C14H21NO14S*2, charge 0, SMILES [*]O[C@@H]1O[C@H](CO)[C@H](OS(=O)(=O)O)[C@H](O[C@@H]2O[C@H](C(=O)O)[C@@H]([*])[C@H](O)[C@H]2O)[C@H]1NC(C)=O
EC numbers: 2.8.2.33 (N-acetylgalactosamine 4-sulfate 6-O-sulfotransferase)

The same reaction in each source database:
- KEGG R10869 (3'-phospho-5'-adenylyl sulfate:[chondroitin]-4-O-sulfo-N-acetyl-D-galactosamine 6-O-sulfotransferase): 3'-Phosphoadenylyl sulfate + Chondroitin 4-sulfate <=> Adenosine 3',5'-bisphosphate + Chondroitin 4,6-sulfate
